One subsystem of iCHOv1, a genome-scale metabolic model of Cricetulus griseus: 1433 reactions and 225 genes (part 5 of 9).

553. Y+LAT2 Utilized transport
   L-Asparagine [extracellular space] + L-Histidine [cytosol] + Sodium [extracellular space] → L-Asparagine [cytosol] + L-Histidine [extracellular space] + Sodium [cytosol]
   Genes: Slc7a6 and Slc3a2
   MetaNetX MNXR105881

554. Major Facilitator(MFS) TCDB:2.A.1.44.1
   L-Asparagine [extracellular space] ⇌ L-Asparagine [cytosol]
   MetaNetX MNXR96069

555. L-histidine transport in via sodium symport
   L-Histidine [extracellular space] + Sodium [extracellular space] → L-Histidine [cytosol] + Sodium [cytosol]
   Genes: Slc38a1 or Slc38a2 or Slc38a4 or Slc6a14 or Slc6a15 or Slc6a17 or Slc6a18 or Slc6a19
   MetaNetX MNXR100646

556. Histidine transport (Na, H coupled)
   H+ [cytosol] + L-Histidine [extracellular space] + 2 Sodium [extracellular space] ⇌ H+ [extracellular space] + L-Histidine [cytosol] + 2 Sodium [cytosol]
   Genes: Slc38a5 or Slc38a3
   MetaNetX MNXR100648

557. L-histidine transport via diffusion (extracellular to cytosol)
   L-Histidine [extracellular space] ⇌ L-Histidine [cytosol]
   Genes: Slc38a4
   MetaNetX MNXR100649

558. Y+LAT2 Utilized transport
   L-Histidine [cytosol] + L-Lysine [extracellular space] ⇌ L-Histidine [extracellular space] + L-Lysine [cytosol]
   Genes: Slc7a6 and Slc3a2
   MetaNetX MNXR105608

559. Y+LAT2 Utilized transport
   L-Histidine [cytosol] + Ornithine [extracellular space] ⇌ L-Histidine [extracellular space] + Ornithine [cytosol]
   Genes: Slc7a6 and Slc3a2
   MetaNetX MNXR105612

560. Amino Acid-Polyamine-Organocation (APC) TCDB:2.A.3.8.15
   Glycine [cytosol] + L-Histidine [extracellular space] → Glycine [extracellular space] + L-Histidine [cytosol]
   Genes: Slc7a6 and Slc3a2
   MetaNetX MNXR105949

561. D-alanine/glycine reversible exchange
   D-Alanine [extracellular space] + Glycine [cytosol] ⇌ D-Alanine [cytosol] + Glycine [extracellular space]
   Genes: Slc3a2 and Slc7a10
   MetaNetX MNXR95686

562. D-alanine transport via proton symport
   D-Alanine [extracellular space] + H+ [extracellular space] ⇌ D-Alanine [cytosol] + H+ [cytosol]
   Genes: LOC100765800 or LOC100766093
   Rhea 28903, 28904; MetaNetX MNXR97135

563. L-alanine/glutamine reversible exchange
   D-Alanine [extracellular space] + L-Glutamine [cytosol] ⇌ D-Alanine [cytosol] + L-Glutamine [extracellular space]
   Genes: Slc3a2 and Slc7a10
   MetaNetX MNXR95685

564. Exit of D-alanine from the enterocytes
   D-Alanine [cytosol] → D-Alanine [extracellular space]
   MetaNetX MNXR95702

565. L-serine/L-glutamine Na-dependent exchange (Gln-L in)
   L-Glutamine [extracellular space] + Sodium [extracellular space] + L-Serine [cytosol] → L-Glutamine [cytosol] + Sodium [cytosol] + L-Serine [extracellular space]
   Genes: Slc1a5
   MetaNetX MNXR100251

566. Glutamine transport (Na, H coupled)
   L-Glutamine [extracellular space] + H+ [cytosol] + 2 Sodium [extracellular space] ⇌ L-Glutamine [cytosol] + H+ [extracellular space] + 2 Sodium [cytosol]
   Genes: Slc38a5 or Slc38a3
   MetaNetX MNXR100263

567. D-Serine/Glutamine reversible exchange
   L-Glutamine [cytosol] + D-Serine [extracellular space] ⇌ L-Glutamine [extracellular space] + D-Serine [cytosol]
   Genes: Slc3a2 and Slc7a10
   MetaNetX MNXR104336

568. L-threonine/L-glutamine Na-dependent exchange (Gln-L in)
   L-Glutamine [extracellular space] + Sodium [extracellular space] + L-Threonine [cytosol] → L-Glutamine [cytosol] + Sodium [cytosol] + L-Threonine [extracellular space]
   Genes: Slc1a5
   MetaNetX MNXR100255

569. L-serine/L-glutamine Na-dependent exchange (Ser-L in)
   L-Glutamine [cytosol] + Sodium [extracellular space] + L-Serine [extracellular space] → L-Glutamine [extracellular space] + Sodium [cytosol] + L-Serine [cytosol]
   Genes: Slc1a5
   MetaNetX MNXR104340

570. L-glutamine reversible transport via sodium symport
   L-Glutamine [extracellular space] + Sodium [extracellular space] → L-Glutamine [cytosol] + Sodium [cytosol]
   Genes: Slc38a1 or Slc38a2 or Slc38a4 or Slc6a14 or Slc6a15 or Slc6a17 or Slc6a18 or Slc6a19
   MetaNetX MNXR100261

571. L-Serine/Glutamine reversible exchange
   L-Glutamine [cytosol] + L-Serine [extracellular space] ⇌ L-Glutamine [extracellular space] + L-Serine [cytosol]
   Genes: Slc3a2 and Slc7a10
   MetaNetX MNXR104341

572. L-threonine/glycine reversible exchange
   L-Glutamine [cytosol] + L-Threonine [extracellular space] ⇌ L-Glutamine [extracellular space] + L-Threonine [cytosol]
   Genes: Slc3a2 and Slc7a10
   MetaNetX MNXR104840

573. Amino Acid-Polyamine-Organocation (APC) TCDB:2.A.3.8.1
   L-Glutamine [extracellular space] + L-Methionine [cytosol] ⇌ L-Glutamine [cytosol] + L-Methionine [extracellular space]
   MetaNetX MNXR105529

574. L-threonine/L-glutamine Na-dependent exchange (Thr-L in)
   L-Glutamine [cytosol] + Sodium [extracellular space] + L-Threonine [extracellular space] → L-Glutamine [extracellular space] + Sodium [cytosol] + L-Threonine [cytosol]
   Genes: Slc1a5
   MetaNetX MNXR104839

575. Amino Acid-Polyamine-Organocation (APC) TCDB:2.A.3.8.1
   L-Glutamine [extracellular space] + L-Tryptophan [cytosol] ⇌ L-Glutamine [cytosol] + L-Tryptophan [extracellular space]
   MetaNetX MNXR105530

576. Amino Acid-Polyamine-Organocation (APC) TCDB:2.A.3.8.1
   L-Glutamine [extracellular space] + L-Phenylalanine [cytosol] ⇌ L-Glutamine [cytosol] + L-Phenylalanine [extracellular space]
   MetaNetX MNXR105531

577. Amino Acid-Polyamine-Organocation (APC) TCDB:2.A.3.8.1
   L-Glutamine [extracellular space] + L-Tyrosine [cytosol] ⇌ L-Glutamine [cytosol] + L-Tyrosine [extracellular space]
   MetaNetX MNXR105532

578. Amino Acid-Polyamine-Organocation (APC) TCDB:2.A.3.8.1
   L-Glutamine [extracellular space] + L-Leucine [cytosol] ⇌ L-Glutamine [cytosol] + L-Leucine [extracellular space]
   MetaNetX MNXR105533

579. Amino Acid-Polyamine-Organocation (APC) TCDB:2.A.3.8.1
   L-Glutamine [extracellular space] + L-Proline [cytosol] ⇌ L-Glutamine [cytosol] + L-Proline [extracellular space]
   MetaNetX MNXR105534

580. Amino Acid-Polyamine-Organocation (APC) TCDB:2.A.3.8.1
   L-Glutamine [extracellular space] + L-Valine [cytosol] ⇌ L-Glutamine [cytosol] + L-Valine [extracellular space]
   MetaNetX MNXR105536

581. Amino Acid-Polyamine-Organocation (APC) TCDB:2.A.3.8.1
   L-Glutamine [extracellular space] + L-Homoserine [cytosol] ⇌ L-Glutamine [cytosol] + L-Homoserine [extracellular space]
   MetaNetX MNXR105537

582. Amino Acid-Polyamine-Organocation (APC) TCDB:2.A.3.8.1
   L-Glutamine [cytosol] + Glycine [extracellular space] ⇌ L-Glutamine [extracellular space] + Glycine [cytosol]
   MetaNetX MNXR105505

583. Y+LAT2 Utilized transport
   L-Glutamine [extracellular space] + Sodium [extracellular space] + L-Valine [cytosol] → L-Glutamine [cytosol] + Sodium [cytosol] + L-Valine [extracellular space]
   Genes: Slc7a6 and Slc3a2
   MetaNetX MNXR105646

584. Y+LAT2 Utilized transport
   L-Glutamine [cytosol] + L-Methionine [extracellular space] + Sodium [extracellular space] → L-Glutamine [extracellular space] + L-Methionine [cytosol] + Sodium [cytosol]
   Genes: Slc7a6 and Slc3a2
   MetaNetX MNXR105661

585. Y+LAT2 Utilized transport
   L-Glutamine [extracellular space] + L-Homoserine [cytosol] + Sodium [extracellular space] → L-Glutamine [cytosol] + L-Homoserine [extracellular space] + Sodium [cytosol]
   Genes: Slc7a6 and Slc3a2
   MetaNetX MNXR105647

586. Y+LAT2 Utilized transport
   L-Glutamine [cytosol] + Sodium [extracellular space] + L-Tryptophan [extracellular space] → L-Glutamine [extracellular space] + Sodium [cytosol] + L-Tryptophan [cytosol]
   Genes: Slc7a6 and Slc3a2
   MetaNetX MNXR105676

587. Y+LAT2 Utilized transport
   L-Glutamine [extracellular space] + L-Isoleucine [cytosol] + Sodium [extracellular space] → L-Glutamine [cytosol] + L-Isoleucine [extracellular space] + Sodium [cytosol]
   Genes: Slc7a6 and Slc3a2
   MetaNetX MNXR105648

588. Y+LAT2 Utilized transport
   L-Glutamine [cytosol] + Sodium [extracellular space] + L-Tyrosine [extracellular space] → L-Glutamine [extracellular space] + Sodium [cytosol] + L-Tyrosine [cytosol]
   Genes: Slc7a6 and Slc3a2
   MetaNetX MNXR105706

589. Y+LAT2 Utilized transport
   L-Glutamine [extracellular space] + L-Lysine [cytosol] + Sodium [extracellular space] → L-Glutamine [cytosol] + L-Lysine [extracellular space] + Sodium [cytosol]
   Genes: Slc7a6 and Slc3a2
   MetaNetX MNXR105834

590. Y+LAT2 Utilized transport
   L-Glutamine [cytosol] + Sodium [extracellular space] + L-Phenylalanine [extracellular space] → L-Glutamine [extracellular space] + Sodium [cytosol] + L-Phenylalanine [cytosol]
   Genes: Slc7a6 and Slc3a2
   MetaNetX MNXR105691

591. Y+LAT2 Utilized transport
   L-Glutamine [extracellular space] + Sodium [extracellular space] + Ornithine [cytosol] → L-Glutamine [cytosol] + Sodium [cytosol] + Ornithine [extracellular space]
   Genes: Slc7a6 and Slc3a2
   MetaNetX MNXR105836

592. Y+LAT2 Utilized transport
   L-Glutamine [cytosol] + L-Leucine [extracellular space] + Sodium [extracellular space] → L-Glutamine [extracellular space] + L-Leucine [cytosol] + Sodium [cytosol]
   Genes: Slc7a6 and Slc3a2
   MetaNetX MNXR105731

593. Y+LAT2 Utilized transport
   L-Glutamine [extracellular space] + L-Histidine [cytosol] + Sodium [extracellular space] → L-Glutamine [cytosol] + L-Histidine [extracellular space] + Sodium [cytosol]
   Genes: Slc7a6 and Slc3a2
   MetaNetX MNXR105837

594. Y+LAT2 Utilized transport
   L-Glutamine [cytosol] + Sodium [extracellular space] + L-Valine [extracellular space] → L-Glutamine [extracellular space] + Sodium [cytosol] + L-Valine [cytosol]
   Genes: Slc7a6 and Slc3a2
   MetaNetX MNXR105771

595. Y+LAT2 Utilized transport
   L-Citrulline [cytosol] + L-Glutamine [extracellular space] + Sodium [extracellular space] → L-Citrulline [extracellular space] + L-Glutamine [cytosol] + Sodium [cytosol]
   Genes: Slc7a6 and Slc3a2
   MetaNetX MNXR105838

596. Amino Acid-Polyamine-Organocation (APC) TCDB:2.A.3.8.15
   L-Citrulline [extracellular space] + L-Valine [cytosol] → L-Citrulline [cytosol] + L-Valine [extracellular space]
   Genes: Slc7a6 and Slc3a2
   MetaNetX MNXR105977

597. Y+LAT2 Utilized transport
   L-Citrulline [cytosol] + Glycine [extracellular space] + Sodium [extracellular space] → L-Citrulline [extracellular space] + Glycine [cytosol] + Sodium [cytosol]
   Genes: Slc7a6 and Slc3a2
   MetaNetX MNXR105828

598. Amino Acid-Polyamine-Organocation (APC) TCDB:2.A.3.8.15
   L-Citrulline [extracellular space] + L-Threonine [cytosol] → L-Citrulline [cytosol] + L-Threonine [extracellular space]
   Genes: Slc7a6 and Slc3a2
   MetaNetX MNXR105978

599. Y+LAT2 Utilized transport
   L-Citrulline [cytosol] + L-Leucine [extracellular space] + Sodium [extracellular space] → L-Citrulline [extracellular space] + L-Leucine [cytosol] + Sodium [cytosol]
   Genes: Slc7a6 and Slc3a2
   MetaNetX MNXR105872

600. Amino Acid-Polyamine-Organocation (APC) TCDB:2.A.3.8.15
   L-Citrulline [extracellular space] + L-Homoserine [cytosol] → L-Citrulline [cytosol] + L-Homoserine [extracellular space]
   Genes: Slc7a6 and Slc3a2
   MetaNetX MNXR105979

601. Y+LAT2 Utilized transport
   L-Citrulline [cytosol] + Sodium [extracellular space] + L-Serine [extracellular space] → L-Citrulline [extracellular space] + Sodium [cytosol] + L-Serine [cytosol]
   Genes: Slc7a6 and Slc3a2
   MetaNetX MNXR105842

602. Amino Acid-Polyamine-Organocation (APC) TCDB:2.A.3.8.15
   L-Citrulline [extracellular space] + L-Isoleucine [cytosol] → L-Citrulline [cytosol] + L-Isoleucine [extracellular space]
   Genes: Slc7a6 and Slc3a2
   MetaNetX MNXR105980

603. Y+LAT2 Utilized transport
   L-Citrulline [cytosol] + L-Methionine [extracellular space] + Sodium [extracellular space] → L-Citrulline [extracellular space] + L-Methionine [cytosol] + Sodium [cytosol]
   Genes: Slc7a6 and Slc3a2
   MetaNetX MNXR105847

604. Amino Acid-Polyamine-Organocation (APC) TCDB:2.A.3.8.15
   L-Citrulline [extracellular space] + Glycine [cytosol] → L-Citrulline [cytosol] + Glycine [extracellular space]
   Genes: Slc7a6 and Slc3a2
   MetaNetX MNXR105965

605. Y+LAT2 Utilized transport
   L-Citrulline [cytosol] + Sodium [extracellular space] + L-Proline [extracellular space] → L-Citrulline [extracellular space] + Sodium [cytosol] + L-Proline [cytosol]
   Genes: Slc7a6 and Slc3a2
   MetaNetX MNXR105877

606. Amino Acid-Polyamine-Organocation (APC) TCDB:2.A.3.8.15
   L-Citrulline [extracellular space] + L-Glutamine [cytosol] → L-Citrulline [cytosol] + L-Glutamine [extracellular space]
   Genes: Slc7a6 and Slc3a2
   MetaNetX MNXR105967

607. Y+LAT2 Utilized transport
   L-Citrulline [cytosol] + Sodium [extracellular space] + L-Tryptophan [extracellular space] → L-Citrulline [extracellular space] + Sodium [cytosol] + L-Tryptophan [cytosol]
   Genes: Slc7a6 and Slc3a2
   MetaNetX MNXR105852

608. Amino Acid-Polyamine-Organocation (APC) TCDB:2.A.3.8.15
   L-Citrulline [extracellular space] + L-Serine [cytosol] → L-Citrulline [cytosol] + L-Serine [extracellular space]
   Genes: Slc7a6 and Slc3a2
   MetaNetX MNXR105968

609. Y+LAT2 Utilized transport
   L-Asparagine [extracellular space] + L-Citrulline [cytosol] + Sodium [extracellular space] → L-Asparagine [cytosol] + L-Citrulline [extracellular space] + Sodium [cytosol]
   Genes: Slc7a6 and Slc3a2
   MetaNetX MNXR105882

610. Amino Acid-Polyamine-Organocation (APC) TCDB:2.A.3.8.15
   L-Citrulline [extracellular space] + L-Methionine [cytosol] → L-Citrulline [cytosol] + L-Methionine [extracellular space]
   Genes: Slc7a6 and Slc3a2
   MetaNetX MNXR105969

611. Y+LAT2 Utilized transport
   L-Citrulline [cytosol] + Sodium [extracellular space] + L-Phenylalanine [extracellular space] → L-Citrulline [extracellular space] + Sodium [cytosol] + L-Phenylalanine [cytosol]
   Genes: Slc7a6 and Slc3a2
   MetaNetX MNXR105857

612. Amino Acid-Polyamine-Organocation (APC) TCDB:2.A.3.8.15
   L-Citrulline [extracellular space] + L-Tryptophan [cytosol] → L-Citrulline [cytosol] + L-Tryptophan [extracellular space]
   Genes: Slc7a6 and Slc3a2
   MetaNetX MNXR105970

613. Y+LAT2 Utilized transport
   L-Citrulline [cytosol] + Sodium [extracellular space] + L-Tyrosine [extracellular space] → L-Citrulline [extracellular space] + Sodium [cytosol] + L-Tyrosine [cytosol]
   Genes: Slc7a6 and Slc3a2
   MetaNetX MNXR105862

614. Amino Acid-Polyamine-Organocation (APC) TCDB:2.A.3.8.15
   L-Citrulline [extracellular space] + L-Phenylalanine [cytosol] → L-Citrulline [cytosol] + L-Phenylalanine [extracellular space]
   Genes: Slc7a6 and Slc3a2
   MetaNetX MNXR105971

615. Y+LAT2 Utilized transport
   L-Citrulline [cytosol] + Sodium [extracellular space] + L-Valine [extracellular space] → L-Citrulline [extracellular space] + Sodium [cytosol] + L-Valine [cytosol]
   Genes: Slc7a6 and Slc3a2
   MetaNetX MNXR105887

616. Amino Acid-Polyamine-Organocation (APC) TCDB:2.A.3.8.15
   L-Citrulline [extracellular space] + L-Tyrosine [cytosol] → L-Citrulline [cytosol] + L-Tyrosine [extracellular space]
   Genes: Slc7a6 and Slc3a2
   MetaNetX MNXR105972

617. Y+LAT2 Utilized transport
   L-Citrulline [cytosol] + Sodium [extracellular space] + L-Threonine [extracellular space] → L-Citrulline [extracellular space] + Sodium [cytosol] + L-Threonine [cytosol]
   Genes: Slc7a6 and Slc3a2
   MetaNetX MNXR105892

618. Amino Acid-Polyamine-Organocation (APC) TCDB:2.A.3.8.15
   L-Citrulline [extracellular space] + L-Cysteine [cytosol] → L-Citrulline [cytosol] + L-Cysteine [extracellular space]
   Genes: Slc7a6 and Slc3a2
   MetaNetX MNXR105973

619. Y+LAT2 Utilized transport
   L-Citrulline [cytosol] + L-Homoserine [extracellular space] + Sodium [extracellular space] → L-Citrulline [extracellular space] + L-Homoserine [cytosol] + Sodium [cytosol]
   Genes: Slc7a6 and Slc3a2
   MetaNetX MNXR105897

620. Amino Acid-Polyamine-Organocation (APC) TCDB:2.A.3.8.15
   L-Citrulline [extracellular space] + L-Leucine [cytosol] → L-Citrulline [cytosol] + L-Leucine [extracellular space]
   Genes: Slc7a6 and Slc3a2
   MetaNetX MNXR105974

621. Y+LAT2 Utilized transport
   L-Citrulline [cytosol] + L-Isoleucine [extracellular space] + Sodium [extracellular space] → L-Citrulline [extracellular space] + L-Isoleucine [cytosol] + Sodium [cytosol]
   Genes: Slc7a6 and Slc3a2
   MetaNetX MNXR105902

622. Amino Acid-Polyamine-Organocation (APC) TCDB:2.A.3.8.15
   L-Citrulline [extracellular space] + L-Proline [cytosol] → L-Citrulline [cytosol] + L-Proline [extracellular space]
   Genes: Slc7a6 and Slc3a2
   MetaNetX MNXR105975

623. Amino Acid-Polyamine-Organocation (APC) TCDB:2.A.3.8.1
   L-Proline [cytosol] + L-Serine [extracellular space] ⇌ L-Proline [extracellular space] + L-Serine [cytosol]
   MetaNetX MNXR105545

624. Amino Acid-Polyamine-Organocation (APC) TCDB:2.A.3.8.1
   L-Proline [extracellular space] + L-Valine [cytosol] ⇌ L-Proline [cytosol] + L-Valine [extracellular space]
   Genes: Slc7a5 and Slc3a2
   MetaNetX MNXR105593

625. Amino Acid-Polyamine-Organocation (APC) TCDB:2.A.3.8.1
   Glycine [extracellular space] + L-Proline [cytosol] ⇌ Glycine [cytosol] + L-Proline [extracellular space]
   MetaNetX MNXR105511

626. Hydrolysis of leucylglycine, EC 3.4.11.1
   H2O + Leucylglycine ⇌ Glycine + L-Leucine  (cytosol)
   MetaNetX MNXR101042

627. Glycine secretion via secretory vesicle (ATP driven)
   ATP [cytosol] + 3 Glycine [cytosol] + H2O [cytosol] → ADP [cytosol] + 3 Glycine [extracellular space] + H+ [cytosol] + Phosphate [cytosol]
   Genes: Slc32a1
   MetaNetX MNXR100366

628. Glycine reversible transport via proton symport
   Glycine [extracellular space] + H+ [extracellular space] ⇌ Glycine [cytosol] + H+ [cytosol]
   Genes: LOC100765800 or LOC100766093
   Rhea 28901, 28902; MetaNetX MNXR100368

629. D-Serine/Glycine reversible exchange
   Glycine [cytosol] + D-Serine [extracellular space] ⇌ Glycine [extracellular space] + D-Serine [cytosol]
   Genes: Slc3a2 and Slc7a10
   MetaNetX MNXR104337

630. Glycine transport via sodium symport
   Glycine [extracellular space] + Sodium [extracellular space] → Glycine [cytosol] + Sodium [cytosol]
   Genes: Slc38a1 or Slc38a2 or Slc38a4 or Slc6a14 or Slc6a15 or Slc6a17 or Slc6a18 or Slc6a19 or Slc6a5 or Slc6a9
   MetaNetX MNXR100351

631. L-Serine/Glycine reversible exchange
   Glycine [cytosol] + L-Serine [extracellular space] ⇌ Glycine [extracellular space] + L-Serine [cytosol]
   Genes: Slc3a2 and Slc7a10
   MetaNetX MNXR104342

632. L-threonine/glycine reversible exchange
   Glycine [cytosol] + L-Threonine [extracellular space] ⇌ Glycine [extracellular space] + L-Threonine [cytosol]
   Genes: Slc3a2 and Slc7a10
   MetaNetX MNXR104841

633. Amino Acid-Polyamine-Organocation (APC) TCDB:2.A.3.8.1
   Glycine [extracellular space] + L-Methionine [cytosol] ⇌ Glycine [cytosol] + L-Methionine [extracellular space]
   MetaNetX MNXR105506

634. Amino Acid-Polyamine-Organocation (APC) TCDB:2.A.3.8.1
   Glycine [extracellular space] + L-Tryptophan [cytosol] ⇌ Glycine [cytosol] + L-Tryptophan [extracellular space]
   MetaNetX MNXR105507

635. Amino Acid-Polyamine-Organocation (APC) TCDB:2.A.3.8.1
   Glycine [extracellular space] + L-Phenylalanine [cytosol] ⇌ Glycine [cytosol] + L-Phenylalanine [extracellular space]
   MetaNetX MNXR105508

636. Amino Acid-Polyamine-Organocation (APC) TCDB:2.A.3.8.1
   Glycine [extracellular space] + L-Tyrosine [cytosol] ⇌ Glycine [cytosol] + L-Tyrosine [extracellular space]
   MetaNetX MNXR105509

637. Amino Acid-Polyamine-Organocation (APC) TCDB:2.A.3.8.1
   Glycine [extracellular space] + L-Leucine [cytosol] ⇌ Glycine [cytosol] + L-Leucine [extracellular space]
   MetaNetX MNXR105510

638. Amino Acid-Polyamine-Organocation (APC) TCDB:2.A.3.8.1
   Glycine [extracellular space] + L-Valine [cytosol] ⇌ Glycine [cytosol] + L-Valine [extracellular space]
   MetaNetX MNXR105513

639. Amino Acid-Polyamine-Organocation (APC) TCDB:2.A.3.8.1
   Glycine [extracellular space] + L-Homoserine [cytosol] ⇌ Glycine [cytosol] + L-Homoserine [extracellular space]
   MetaNetX MNXR105514

640. Amino Acid-Polyamine-Organocation (APC) TCDB:2.A.3.8.1
   Glycine [extracellular space] + L-Isoleucine [cytosol] ⇌ Glycine [cytosol] + L-Isoleucine [extracellular space]
   MetaNetX MNXR105515

641. Y+LAT2 Utilized transport
   Glycine [cytosol] + Sodium [extracellular space] + L-Serine [extracellular space] → Glycine [extracellular space] + Sodium [cytosol] + L-Serine [cytosol]
   Genes: Slc7a6 and Slc3a2
   MetaNetX MNXR105649

642. Y+LAT2 Utilized transport
   Glycine [extracellular space] + L-Lysine [cytosol] + Sodium [extracellular space] → Glycine [cytosol] + L-Lysine [extracellular space] + Sodium [cytosol]
   Genes: Slc7a6 and Slc3a2
   MetaNetX MNXR105824

643. Y+LAT2 Utilized transport
   Glycine [cytosol] + L-Methionine [extracellular space] + Sodium [extracellular space] → Glycine [extracellular space] + L-Methionine [cytosol] + Sodium [cytosol]
   Genes: Slc7a6 and Slc3a2
   MetaNetX MNXR105659

644. Y+LAT2 Utilized transport
   Glycine [extracellular space] + Sodium [extracellular space] + Ornithine [cytosol] → Glycine [cytosol] + Sodium [cytosol] + Ornithine [extracellular space]
   Genes: Slc7a6 and Slc3a2
   MetaNetX MNXR105826

645. Y+LAT2 Utilized transport
   Glycine [cytosol] + Sodium [extracellular space] + L-Tryptophan [extracellular space] → Glycine [extracellular space] + Sodium [cytosol] + L-Tryptophan [cytosol]
   Genes: Slc7a6 and Slc3a2
   MetaNetX MNXR105674

646. Y+LAT2 Utilized transport
   Glycine [extracellular space] + L-Histidine [cytosol] + Sodium [extracellular space] → Glycine [cytosol] + L-Histidine [extracellular space] + Sodium [cytosol]
   Genes: Slc7a6 and Slc3a2
   MetaNetX MNXR105827

647. Y+LAT2 Utilized transport
   Glycine [cytosol] + Sodium [extracellular space] + L-Tyrosine [extracellular space] → Glycine [extracellular space] + Sodium [cytosol] + L-Tyrosine [cytosol]
   Genes: Slc7a6 and Slc3a2
   MetaNetX MNXR105704

648. Y+LAT2 Utilized transport
   L-Glutamine [cytosol] + Glycine [extracellular space] + Sodium [extracellular space] → L-Glutamine [extracellular space] + Glycine [cytosol] + Sodium [cytosol]
   Genes: Slc7a6 and Slc3a2
   MetaNetX MNXR105615

649. Y+LAT2 Utilized transport
   L-Glutamine [extracellular space] + Glycine [cytosol] + Sodium [extracellular space] → L-Glutamine [cytosol] + Glycine [extracellular space] + Sodium [cytosol]
   Genes: Slc7a6 and Slc3a2
   MetaNetX MNXR105639

650. Y+LAT2 Utilized transport
   L-Glutamine [cytosol] + Sodium [extracellular space] + L-Proline [extracellular space] → L-Glutamine [extracellular space] + Sodium [cytosol] + L-Proline [cytosol]
   Genes: Slc7a6 and Slc3a2
   MetaNetX MNXR105746

651. Y+LAT2 Utilized transport
   L-Glutamine [extracellular space] + L-Methionine [cytosol] + Sodium [extracellular space] → L-Glutamine [cytosol] + L-Methionine [extracellular space] + Sodium [cytosol]
   Genes: Slc7a6 and Slc3a2
   MetaNetX MNXR105640

652. Y+LAT2 Utilized transport
   L-Glutamine [cytosol] + L-Isoleucine [extracellular space] + Sodium [extracellular space] → L-Glutamine [extracellular space] + L-Isoleucine [cytosol] + Sodium [cytosol]
   Genes: Slc7a6 and Slc3a2
   MetaNetX MNXR105811

653. Y+LAT2 Utilized transport
   L-Glutamine [extracellular space] + Sodium [extracellular space] + L-Tryptophan [cytosol] → L-Glutamine [cytosol] + Sodium [cytosol] + L-Tryptophan [extracellular space]
   Genes: Slc7a6 and Slc3a2
   MetaNetX MNXR105641

654. Y+LAT2 Utilized transport
   L-Glutamine [cytosol] + L-Homoserine [extracellular space] + Sodium [extracellular space] → L-Glutamine [extracellular space] + L-Homoserine [cytosol] + Sodium [cytosol]
   Genes: Slc7a6 and Slc3a2
   MetaNetX MNXR105796

655. Y+LAT2 Utilized transport
   L-Glutamine [extracellular space] + Sodium [extracellular space] + L-Phenylalanine [cytosol] → L-Glutamine [cytosol] + Sodium [cytosol] + L-Phenylalanine [extracellular space]
   Genes: Slc7a6 and Slc3a2
   MetaNetX MNXR105642

656. Amino Acid-Polyamine-Organocation (APC) TCDB:2.A.3.8.15
   L-Glutamine [cytosol] + L-Lysine [extracellular space] → L-Glutamine [extracellular space] + L-Lysine [cytosol]
   Genes: Slc7a6 and Slc3a2
   MetaNetX MNXR105905

657. Y+LAT2 Utilized transport
   L-Glutamine [extracellular space] + Sodium [extracellular space] + L-Tyrosine [cytosol] → L-Glutamine [cytosol] + Sodium [cytosol] + L-Tyrosine [extracellular space]
   Genes: Slc7a6 and Slc3a2
   MetaNetX MNXR105643

658. Amino Acid-Polyamine-Organocation (APC) TCDB:2.A.3.8.15
   L-Glutamine [cytosol] + Ornithine [extracellular space] → L-Glutamine [extracellular space] + Ornithine [cytosol]
   Genes: Slc7a6 and Slc3a2
   MetaNetX MNXR105936

659. Y+LAT2 Utilized transport
   L-Glutamine [extracellular space] + L-Leucine [cytosol] + Sodium [extracellular space] → L-Glutamine [cytosol] + L-Leucine [extracellular space] + Sodium [cytosol]
   Genes: Slc7a6 and Slc3a2
   MetaNetX MNXR105644

660. Amino Acid-Polyamine-Organocation (APC) TCDB:2.A.3.8.15
   L-Glutamine [cytosol] + L-Histidine [extracellular space] → L-Glutamine [extracellular space] + L-Histidine [cytosol]
   Genes: Slc7a6 and Slc3a2
   MetaNetX MNXR105951

661. Y+LAT2 Utilized transport
   L-Glutamine [extracellular space] + Sodium [extracellular space] + L-Proline [cytosol] → L-Glutamine [cytosol] + Sodium [cytosol] + L-Proline [extracellular space]
   Genes: Slc7a6 and Slc3a2
   MetaNetX MNXR105645

662. L-glutamine transport via diffusion
   L-Glutamine [extracellular space] ⇌ L-Glutamine [cytosol]
   MetaNetX MNXR100259

663. Amino Acid-Polyamine-Organocation (APC) TCDB:2.A.3.8.1
   L-Methionine [extracellular space] + L-Proline [cytosol] ⇌ L-Methionine [cytosol] + L-Proline [extracellular space]
   MetaNetX MNXR105555

664. L-methionine transport via diffusion (extracellular to cytosol)
   L-Methionine [extracellular space] ⇌ L-Methionine [cytosol]
   MetaNetX MNXR101493

665. Amino Acid-Polyamine-Organocation (APC) TCDB:2.A.3.8.1
   L-Methionine [cytosol] + L-Serine [extracellular space] ⇌ L-Methionine [extracellular space] + L-Serine [cytosol]
   MetaNetX MNXR105539

666. L-methionine transport in via sodium symport
   L-Methionine [extracellular space] + Sodium [extracellular space] → L-Methionine [cytosol] + Sodium [cytosol]
   Genes: Slc38a1 or Slc38a2 or Slc38a4 or Slc6a14 or Slc6a15 or Slc6a17 or Slc6a18 or Slc6a19
   MetaNetX MNXR101492

667. Amino Acid-Polyamine-Organocation (APC) TCDB:2.A.3.8.1
   L-Methionine [extracellular space] + L-Tryptophan [cytosol] ⇌ L-Methionine [cytosol] + L-Tryptophan [extracellular space]
   MetaNetX MNXR105551

668. Amino Acid-Polyamine-Organocation (APC) TCDB:2.A.3.8.1
   L-Methionine [extracellular space] + L-Phenylalanine [cytosol] ⇌ L-Methionine [cytosol] + L-Phenylalanine [extracellular space]
   MetaNetX MNXR105552

669. Amino Acid-Polyamine-Organocation (APC) TCDB:2.A.3.8.1
   L-Methionine [extracellular space] + L-Tyrosine [cytosol] ⇌ L-Methionine [cytosol] + L-Tyrosine [extracellular space]
   MetaNetX MNXR105553

670. Amino Acid-Polyamine-Organocation (APC) TCDB:2.A.3.8.1
   L-Methionine [extracellular space] + L-Valine [cytosol] ⇌ L-Methionine [cytosol] + L-Valine [extracellular space]
   MetaNetX MNXR105557

671. Amino Acid-Polyamine-Organocation (APC) TCDB:2.A.3.8.1
   L-Methionine [extracellular space] + L-Threonine [cytosol] ⇌ L-Methionine [cytosol] + L-Threonine [extracellular space]
   MetaNetX MNXR105558

672. Amino Acid-Polyamine-Organocation (APC) TCDB:2.A.3.8.1
   L-Homoserine [cytosol] + L-Methionine [extracellular space] ⇌ L-Homoserine [extracellular space] + L-Methionine [cytosol]
   MetaNetX MNXR105559

673. L-homoserine via sodium symport
   L-Homoserine [extracellular space] + Sodium [extracellular space] → L-Homoserine [cytosol] + Sodium [cytosol]
   Genes: Slc7a1 or Slc7a3 or Slc7a2
   MetaNetX MNXR100677

674. Amino Acid-Polyamine-Organocation (APC) TCDB:2.A.3.8.1
   L-Homoserine [cytosol] + L-Serine [extracellular space] ⇌ L-Homoserine [extracellular space] + L-Serine [cytosol]
   MetaNetX MNXR105549

675. Amino Acid-Polyamine-Organocation (APC) TCDB:2.A.3.8.1
   L-Homoserine [cytosol] + L-Proline [extracellular space] ⇌ L-Homoserine [extracellular space] + L-Proline [cytosol]
   Genes: Slc7a5 and Slc3a2
   MetaNetX MNXR105595

676. Amino Acid-Polyamine-Organocation (APC) TCDB:2.A.3.8.1
   L-Homoserine [cytosol] + L-Tryptophan [extracellular space] ⇌ L-Homoserine [extracellular space] + L-Tryptophan [cytosol]
   MetaNetX MNXR105569

677. Amino Acid-Polyamine-Organocation (APC) TCDB:2.A.3.8.1
   L-Homoserine [cytosol] + L-Phenylalanine [extracellular space] ⇌ L-Homoserine [extracellular space] + L-Phenylalanine [cytosol]
   MetaNetX MNXR105572

678. Amino Acid-Polyamine-Organocation (APC) TCDB:2.A.3.8.1
   L-Homoserine [cytosol] + L-Tyrosine [extracellular space] ⇌ L-Homoserine [extracellular space] + L-Tyrosine [cytosol]
   MetaNetX MNXR105579

679. Amino Acid-Polyamine-Organocation (APC) TCDB:2.A.3.8.1
   L-Homoserine [cytosol] + L-Leucine [extracellular space] ⇌ L-Homoserine [extracellular space] + L-Leucine [cytosol]
   Genes: Slc7a5 and Slc3a2
   MetaNetX MNXR105591

680. Amino Acid-Polyamine-Organocation (APC) TCDB:2.A.3.8.1
   L-Homoserine [cytosol] + L-Valine [extracellular space] ⇌ L-Homoserine [extracellular space] + L-Valine [cytosol]
   Genes: Slc7a5 and Slc3a2
   MetaNetX MNXR105602

681. Amino Acid-Polyamine-Organocation (APC) TCDB:2.A.3.8.1
   L-Homoserine [cytosol] + L-Threonine [extracellular space] ⇌ L-Homoserine [extracellular space] + L-Threonine [cytosol]
   Genes: Slc7a5 and Slc3a2
   MetaNetX MNXR105604

682. Amino Acid-Polyamine-Organocation (APC) TCDB:2.A.3.8.1
   L-Homoserine [extracellular space] + L-Isoleucine [cytosol] ⇌ L-Homoserine [cytosol] + L-Isoleucine [extracellular space]
   Genes: Slc7a5 and Slc3a2
   MetaNetX MNXR105606

683. Y+LAT2 Utilized transport
   L-Homoserine [cytosol] + Sodium [extracellular space] + L-Serine [extracellular space] → L-Homoserine [extracellular space] + Sodium [cytosol] + L-Serine [cytosol]
   Genes: Slc7a6 and Slc3a2
   MetaNetX MNXR105657

684. Y+LAT2 Utilized transport
   Glycine [cytosol] + L-Homoserine [extracellular space] + Sodium [extracellular space] → Glycine [extracellular space] + L-Homoserine [cytosol] + Sodium [cytosol]
   Genes: Slc7a6 and Slc3a2
   MetaNetX MNXR105794

685. Y+LAT2 Utilized transport
   Glycine [extracellular space] + Sodium [extracellular space] + L-Serine [cytosol] → Glycine [cytosol] + Sodium [cytosol] + L-Serine [extracellular space]
   Genes: Slc7a6 and Slc3a2
   MetaNetX MNXR105616

686. Y+LAT2 Utilized transport
   Glycine [cytosol] + Sodium [extracellular space] + L-Phenylalanine [extracellular space] → Glycine [extracellular space] + Sodium [cytosol] + L-Phenylalanine [cytosol]
   Genes: Slc7a6 and Slc3a2
   MetaNetX MNXR105689

687. Y+LAT2 Utilized transport
   Glycine [extracellular space] + L-Methionine [cytosol] + Sodium [extracellular space] → Glycine [cytosol] + L-Methionine [extracellular space] + Sodium [cytosol]
   Genes: Slc7a6 and Slc3a2
   MetaNetX MNXR105617

688. Y+LAT2 Utilized transport
   Glycine [cytosol] + L-Leucine [extracellular space] + Sodium [extracellular space] → Glycine [extracellular space] + L-Leucine [cytosol] + Sodium [cytosol]
   Genes: Slc7a6 and Slc3a2
   MetaNetX MNXR105729

689. Y+LAT2 Utilized transport
   Glycine [extracellular space] + Sodium [extracellular space] + L-Tryptophan [cytosol] → Glycine [cytosol] + Sodium [cytosol] + L-Tryptophan [extracellular space]
   Genes: Slc7a6 and Slc3a2
   MetaNetX MNXR105618

690. Y+LAT2 Utilized transport
   Glycine [cytosol] + Sodium [extracellular space] + L-Valine [extracellular space] → Glycine [extracellular space] + Sodium [cytosol] + L-Valine [cytosol]
   Genes: Slc7a6 and Slc3a2
   MetaNetX MNXR105769

691. Y+LAT2 Utilized transport
   Glycine [extracellular space] + Sodium [extracellular space] + L-Phenylalanine [cytosol] → Glycine [cytosol] + Sodium [cytosol] + L-Phenylalanine [extracellular space]
   Genes: Slc7a6 and Slc3a2
   MetaNetX MNXR105619

692. Y+LAT2 Utilized transport
   Glycine [cytosol] + Sodium [extracellular space] + L-Proline [extracellular space] → Glycine [extracellular space] + Sodium [cytosol] + L-Proline [cytosol]
   Genes: Slc7a6 and Slc3a2
   MetaNetX MNXR105744

693. Y+LAT2 Utilized transport
   Glycine [extracellular space] + Sodium [extracellular space] + L-Tyrosine [cytosol] → Glycine [cytosol] + Sodium [cytosol] + L-Tyrosine [extracellular space]
   Genes: Slc7a6 and Slc3a2
   MetaNetX MNXR105620

694. Y+LAT2 Utilized transport
   Glycine [cytosol] + Sodium [extracellular space] + L-Threonine [extracellular space] → Glycine [extracellular space] + Sodium [cytosol] + L-Threonine [cytosol]
   Genes: Slc7a6 and Slc3a2
   MetaNetX MNXR105784

695. Y+LAT2 Utilized transport
   Glycine [extracellular space] + L-Leucine [cytosol] + Sodium [extracellular space] → Glycine [cytosol] + L-Leucine [extracellular space] + Sodium [cytosol]
   Genes: Slc7a6 and Slc3a2
   MetaNetX MNXR105622

696. Y+LAT2 Utilized transport
   Glycine [cytosol] + L-Isoleucine [extracellular space] + Sodium [extracellular space] → Glycine [extracellular space] + L-Isoleucine [cytosol] + Sodium [cytosol]
   Genes: Slc7a6 and Slc3a2
   MetaNetX MNXR105809

697. Y+LAT2 Utilized transport
   Glycine [extracellular space] + Sodium [extracellular space] + L-Proline [cytosol] → Glycine [cytosol] + Sodium [cytosol] + L-Proline [extracellular space]
   Genes: Slc7a6 and Slc3a2
   MetaNetX MNXR105623

698. Amino Acid-Polyamine-Organocation (APC) TCDB:2.A.3.8.15
   Glycine [cytosol] + L-Lysine [extracellular space] → Glycine [extracellular space] + L-Lysine [cytosol]
   Genes: Slc7a6 and Slc3a2
   MetaNetX MNXR105903

699. Y+LAT2 Utilized transport
   Glycine [extracellular space] + Sodium [extracellular space] + L-Valine [cytosol] → Glycine [cytosol] + Sodium [cytosol] + L-Valine [extracellular space]
   Genes: Slc7a6 and Slc3a2
   MetaNetX MNXR105625

700. Amino Acid-Polyamine-Organocation (APC) TCDB:2.A.3.8.15
   Glycine [cytosol] + Ornithine [extracellular space] → Glycine [extracellular space] + Ornithine [cytosol]
   Genes: Slc7a6 and Slc3a2
   MetaNetX MNXR105935

701. Y+LAT2 Utilized transport
   Glycine [extracellular space] + Sodium [extracellular space] + L-Threonine [cytosol] → Glycine [cytosol] + Sodium [cytosol] + L-Threonine [extracellular space]
   Genes: Slc7a6 and Slc3a2
   MetaNetX MNXR105626

702. Amino Acid-Polyamine-Organocation (APC) TCDB:2.A.3.8.15
   L-Arginine [extracellular space] + Glycine [cytosol] → L-Arginine [cytosol] + Glycine [extracellular space]
   Genes: Slc7a6 and Slc3a2
   MetaNetX MNXR105919

703. Y+LAT2 Utilized transport
   Glycine [extracellular space] + L-Homoserine [cytosol] + Sodium [extracellular space] → Glycine [cytosol] + L-Homoserine [extracellular space] + Sodium [cytosol]
   Genes: Slc7a6 and Slc3a2
   MetaNetX MNXR105627

704. Y+LAT2 Utilized transport
   L-Homoserine [extracellular space] + Sodium [extracellular space] + L-Serine [cytosol] → L-Homoserine [cytosol] + Sodium [cytosol] + L-Serine [extracellular space]
   Genes: Slc7a6 and Slc3a2
   MetaNetX MNXR105797

705. Y+LAT2 Utilized transport
   L-Homoserine [cytosol] + L-Methionine [extracellular space] + Sodium [extracellular space] → L-Homoserine [extracellular space] + L-Methionine [cytosol] + Sodium [cytosol]
   Genes: Slc7a6 and Slc3a2
   MetaNetX MNXR105672

706. Y+LAT2 Utilized transport
   L-Homoserine [extracellular space] + L-Methionine [cytosol] + Sodium [extracellular space] → L-Homoserine [cytosol] + L-Methionine [extracellular space] + Sodium [cytosol]
   Genes: Slc7a6 and Slc3a2
   MetaNetX MNXR105798

707. Y+LAT2 Utilized transport
   L-Homoserine [cytosol] + Sodium [extracellular space] + L-Phenylalanine [extracellular space] → L-Homoserine [extracellular space] + Sodium [cytosol] + L-Phenylalanine [cytosol]
   Genes: Slc7a6 and Slc3a2
   MetaNetX MNXR105702

708. Y+LAT2 Utilized transport
   L-Homoserine [extracellular space] + Sodium [extracellular space] + L-Tryptophan [cytosol] → L-Homoserine [cytosol] + Sodium [cytosol] + L-Tryptophan [extracellular space]
   Genes: Slc7a6 and Slc3a2
   MetaNetX MNXR105799

Subsystem: TRANSPORT, EXTRACELLULAR